Pathway figure: Heterogenic final cell cycle of chicken retinal Lim1 horizontal cells is not regulated by the DNA damage response pathway
Paper: The heterogenic final cell cycle of chicken retinal Lim1 horizontal cells is not regulated by the DNA damage response pathway. Shahrzad Shirazi Fard, et al. Cell Cycle. 2014 Feb 1;13(3):408-417. PMC3956536
Possible Homo sapiens genes, matched automatically to the figure's text: CCNB1, CDK1, ATR, ATM, H2AX, RAD51

Caption: Figure 5. Schematic figure of the analyzed interactions that regulate the DNA damage response. DNA damage will trigger the activation of ATM, ATR and DNA-PK, which, in turn, phosphorylates H2AX. ATM/ATR will activate Chk1, Chk2, or p38MAPK, leading to S/G2-phase arrest. Chk1, Chk2, and p38MAPK inhibits cdc25C by phosphorylation, rendering the CyclinB1-Cdk1 complex inactive, and the cell will be restrained from entering M-phase. The repair mechanisms during S/G2-phase include DNA-PK and recruitment of the recombinase Rad51. Inhibiting ATM/ATR reduced the number of γ-H2AX immunoreactive Lim1+ HPCs. However, blocking the DNA damage response with ATM/ATR or DNA-PK inhibitors did not induce apoptosis. Furthermore, blocking ATM/ATR, DNA-PK, Chk1/2, or p38MAPK did not alter the number of Lim1+ HPCs cells entering M-phase. Our data indicate that the Lim1+ HPCs do not initiate the DNA damage response pathway during the heterogenic final cell cycle.
